Organism: Bos taurus
Type: enzyme
EC: 2.3.2.27
General function: Defense mechanisms

## Associated metabolites
Zinc

## Pathways
Protein modification; Protein ubiquitination

Protein: UHRF1 protein (gene UHRF1, UniProt A7E320, BMDBP02401)